RGS2 (SGD:S000005633)
Organism: Saccharomyces cerevisiae S288C
Type: Gene Ontology causal activity model

Annotated activities:
- RGS2 has GTPase activator activity [PMID 10523302]
- RGS2 acts in adenylate cyclase-modulating G protein-coupled receptor signaling pathway [PMID 10523302]
Other statements:
- RGS2 (located in cytoplasm) [PMID 14562095]
- RGS2 (located in nucleus) [PMID 14562095]